Pathway: L-leucine biosynthesis
Organism: Staphylococcus epidermidis (strain ATCC 12228 / FDA PCI 1200)

Class: Amino-acid biosynthesis

Sub-pathway: L-leucine from 3-methyl-2-oxobutanoate
Step 1 of 4: 2-isopropylmalate synthase, gene leuA (SE_1658), UniProt Q8CNL3, EC 2.3.3.13
  3-methyl-2-oxobutanoate + acetyl-CoA + H2O = (2S)-2-isopropylmalate + CoA + H(+) [RHEA:21524]
  Cofactors: Mn(2+)
  Location: Cytoplasm
  Function: Catalyzes the condensation of the acetyl group of acetyl-CoA with 3-methyl-2-oxobutanoate (2-ketoisovalerate) to form 3-carboxy-3-hydroxy-4-methylpentanoate (2-isopropylmalate).
  Evidence for the pathway: by sequence model
Step 2 of 4: 3-isopropylmalate dehydratase large subunit, gene leuC (SE_1660), UniProt Q8CNL1, EC 4.2.1.33
  (2R,3S)-3-isopropylmalate = (2S)-2-isopropylmalate [RHEA:32287]
  Cofactors: [4Fe-4S] cluster
  Function: Catalyzes the isomerization between 2-isopropylmalate and 3-isopropylmalate, via the formation of 2-isopropylmaleate.
  Evidence for the pathway: by sequence model
Step 3 of 4: 3-isopropylmalate dehydrogenase, gene leuB (SE_1659), UniProt Q8CNL2, EC 1.1.1.85
  (2R,3S)-3-isopropylmalate + NAD(+) = 4-methyl-2-oxopentanoate + CO2 + NADH [RHEA:32271]
  Cofactors: Mg(2+), Mn(2+)
  Location: Cytoplasm
  Function: Catalyzes the oxidation of 3-carboxy-2-hydroxy-4-methylpentanoate (3-isopropylmalate) to 3-carboxy-4-methyl-2-oxopentanoate. The product decarboxylates to 4-methyl-2 oxopentanoate.
  Evidence for the pathway: by sequence model
Step 4 of 4: Probable branched-chain-amino-acid aminotransferase, gene ilvE (SE_0318), UniProt Q8CQ78, EC 2.6.1.42
  L-leucine + 2-oxoglutarate = 4-methyl-2-oxopentanoate + L-glutamate [RHEA:18321]
  L-isoleucine + 2-oxoglutarate = (S)-3-methyl-2-oxopentanoate + L-glutamate [RHEA:24801]
  L-valine + 2-oxoglutarate = 3-methyl-2-oxobutanoate + L-glutamate [RHEA:24813]
  Cofactors: pyridoxal 5'-phosphate
  Function: Acts on leucine, isoleucine and valine.
